TCP11: innate immunity interactions
Curated in InnateDB. Organism: Homo sapiens.

- APP interacts with TCP11 (physical association). protein array, PMID 21832049
- IKBKG interacts with TCP11 (physical association). protein array, PMID 20098747
- Ipo13 interacts with TCP11 (physical association). two hybrid, PMID 27993670